Caption: The summarised metabolic pathway of glucosinolates.
Paper: Influence of sequential exogenous pretreatment and contact ultrasound-assisted air drying on the metabolic pathway of glucoraphanin in broccoli florets. Beini Liu, et al. Ultrason Sonochem. 2022 Mar;84:105977. PMC8915014, F1
Pathway figure: Influence of sequential exogenous pretreatment and contact ultrasound-assisted air drying on the metabolic pathway of glucoraphanin in broccoli florets
